# CENPJ
Type: protein
Organism: Homo sapiens
Identifier: Q9HC77
Protein name: Centrosomal P4.1-associated protein

Curated causal relations that act on it:
CEP135 (Centrosomal protein of 135 kDa) up-regulates the activity of CENPJ by binding.
  Evidence (PMID 23511974; Homo sapiens): In this study, we demonstrate that the human microcephaly protein, CEP135, directly interacts with hSAS-6 via its carboxyl-terminus and with MTs via its amino-terminus. Unexpectedly, CEP135 also interacts with another microcephaly protein CPAP via its amino terminal domain. Depletion of CEP135 not only perturbed the centriolar localization of CPAP, but also blocked CPAP-induced centriole elongation. We propose that CEP135 may serve as a linker protein that directly connects the central hub protein, hSAS-6, to the outer MTs, and suggest that this interaction stabilizes the proper cartwheel structure for further CPAP-mediated centriole elongation.

PLK2 (Serine/threonine-protein kinase PLK2) up-regulates CENPJ by phosphorylation at Ser589 (EQAADEIsFSSNSSF), Ser595 (ISFSSNSsFVLKILE).
  Evidence (PMID 20531387; Homo sapiens): Plk2 phosphorylates the s589 and s595 residues of cpap in vitro and in vivo. This phosphorylation is critical for procentriole formation during the centrosome cycle.
  Evidence (PMID 20531387; Homo sapiens): Plk2 phosphorylates the s589 and s595 residues of cpap in vitro and in vivo. This phosphorylation is critical for procentriole formation during the centrosome cycle. Plk4 also phosphorylates s595 of cpap

PLK4 (Serine/threonine-protein kinase PLK4) up-regulates CENPJ by phosphorylation at Ser595 (ISFSSNSsFVLKILE).
  Evidence (PMID 20531387; Homo sapiens): Plk2 phosphorylates the s589 and s595 residues of cpap in vitro and in vivo. This phosphorylation is critical for procentriole formation during the centrosome cycle. Plk4 also phosphorylates s595 of cpap